# Desglucomusennin
KEGG compound C08940

Properties
- Formula: C45H72O16
- Exact mass: 868.4820
- Mol weight: 869.04

Classification
- Phytochemical compounds > Terpenoids > Triterpenoids (C30) > Others

Cross-references
- CAS: 25314-45-8
- PubChem: 11132
- ChEBI: 4446
- KNApSAcK: C00003514
- J-GLOBAL: J2.767.448H
